MNXR191552: reaction in the MetaNetX namespace

Reaction: Oxidized-flavodoxins (MNXM1105930) + 2 nitric oxide (MNXM1107902) + 2 L-citrulline (MNXM732471) + 2 H2O (WATER) = Reduced-flavodoxins (MNXM1107626) + 2 L-hydroxyarginine (MNXM1371097) + 2 O2 (MNXM735438)
Not balanced or not checked.
Compounds:
- Oxidized-flavodoxins (MNXM1105930; seedM:cpd27758)
- nitric oxide (MNXM1107902; chebi:16480), NO, charge 0, SMILES [N]=O
- L-citrulline (MNXM732471; chebi:57743), C6H13N3O3, charge 0, SMILES NC(=O)NCCC[C@H]([NH3+])C(=O)[O-]
- H2O (WATER; mnx:WATER), H2O, charge 0, SMILES [H]O[H]
- Reduced-flavodoxins (MNXM1107626; seedM:cpd28083)
- L-hydroxyarginine (MNXM1371097; seedM:cpd23915), C6H14N4O3, charge 0, SMILES NC(N=O)NCCC[C@H]([NH3+])C(=O)[O-]
- O2 (MNXM735438; chebi:15379), O2, charge 0, SMILES O=O

The same reaction in each source database:
- ModelSEED rxn42900: 2 O2 + 2 L-hydroxyarginine + Reduced-flavodoxins = 2 H2O + 2 Citrulline + 2 NO + Oxidized-flavodoxins
